# Caur_3401 regulon

Organism: Chloroflexus aggregans DSM 9485
Source: RegPrecise 3
Regulator type: Transcription factor
Regulation mode: repressor
Size: 3 genes in 1 operons
Method: comparative genomics reconstruction; positions are relative to the first gene's start codon

Regulated operons:
- acrB-hlyD-Caur_3401. Site: ACTTTACGGTATAGTAAAAA at -69 (score 7). Genes: acrB (Cagg_0354): Probable multidrug efflux system from RND family, AcrB pore domain; hlyD (Cagg_0355): secretion protein HlyD family protein; Caur_3401 (Cagg_0356): Predicted transcriptional regulator of multidrug efflux transporter, TetR family.

Biological process: Multidrug resistance; Multidrug efflux
Regulator family: TetR
Regulator locus tag: Cagg_0356
Regulog: Caur_3401 - Chloroflexia
